Organisms with evidence: Arabidopsis thaliana
Source: PlantCyc 17.0

Steps (part 2 of 2):
3. quercetin-3-O-β-D-glucoside + UDP-α-D-glucose => quercetin-3-gentiobioside + UDP (EC 2.4.1)
   enzyme: quercetin-3-O-glucoside 1,6-glucosyltransferase [Catharanthus roseus], gene not recorded (protein curcumin glucoside 1,6-glucosyltransferase); activated by (-)-methyl jasmonate; evidence: PMID 17940060. Note: A UDP-α-D-glucose dependent curcumin glucoside 1,6-glucosyltransferase (UCGGT) was identified, purified and catalytically characterized from methyl jasmonate treated cultured cells of Catharanthus roseus. The UCGGT transferred β-D-glucose with strict regioselectivity (1->6) to various flavonoid glucosides, hence biosynthesizing the respective gentioside derivatives. When curcumin monoglucoside was provided as substrate UCGGT was able to catalyze the in vitro formation of curcumin 4'-O-β-D-gentiobioside. In the case of curcumin diglucoside as substrate UCGGT catalyzed the sequential, regioselective 1->6 addition of β-D-glucose to the 4'-positioned glucose (A-ring) and the 4"-positioned glucose (B-ring) forming curcumin 4'-O-β-D-gentiobiosyl 4''-O-β-D-glucoside and curcumin 4',4''-O-β-D-digentiobioside, respectively. In addition, UCGGT catalyzed the corresponding gentiobioside formation of flavonol and flavone glucosides. The preferred activated sugar donor for the curcumin glucoside 1,6-glucosyltransferase was UDP-α-D-glucose but the enzyme also exhibited a relative activity of 26% towards UDP-α-D-galactose.
   enzyme: quercetin-3-O-glucoside 1,6-glucosyltransferase [Catharanthus roseus], encoded by UGT3; activated by (-)-methyl jasmonate; evidence: PMID 19561332. Note: The cDNA encoding a flavonoid glucoside 1,6-glucosyltransferase was identified from a cDNA library of methyl jasmonate induced Catharanthus roseus cultured cells. The cDNA was expressed in Escherichia coli, purified and characterized with regard to molecular function and catalytic properties. The flavonoid glucoside 1,6-glucosyltransferase (UGT3) was able to catalyze the sequential sugar chain elongation of quercetin-3-glucoside to yield, over time, quercetin-3-gentiobioside, quercetin-3-gentiotrioside and quercetin-3-gentiotetraside. UGT3 only exhibited activity with β-D-glucose and catalyzed the 1,6-addition of β-D-glucose to another β-D-glucose molecule, hence forming gentiosides of varying length. The enzyme did not work on aglycones but accepted a broader spectrum of glucosylated phenolics including flavonole, flavone, isoflavone, polyketide and lignans. It appears that with regard to turnover efficiency (Kcat) the number of hydroxyl groups on ring B influences the enzyme activity. The glucosidic conversion of flavonoids with single 4'-OH groups on the B-ring was more efficient than with flavonoids possessing multiple hydroxyl groups. These results indicate that UGT3 recognizes both aglycone and glycone structure of potential substrates. A homology-based model structure of UGT3 docked with quercetin-3-glucoside and β-D-glucose indicated the importance of His125 and Asn206 for providing a wide enough pocket for the flavonoid glucosides to bind. His125 was also involved in the acceptor stabilization in the active center. UGT3 transcripts were only detected in leaves of Catharanthus roseus. The in vivo function of UGT3 as flavonoid glucosyltransferase remains to be shown as flavonoid gentiosides have not yet been reported from Catharanthus indicating another or additional function of the glucosyltransferase in xenobitics detoxification.
4. quercetin-3-gentiobioside + UDP-β-L-rhamnose => quercetin 3-O-gentiobioside-7-O-rhamnoside + UDP + H+ (EC 2.4.1)
   enzyme: quercetin 3-gentiobioside 7-O-rhamnosyltransferase [Arabidopsis thaliana], encoded by UGT89C1 (AT1G06000); evidence: PMID 17314094. Note: Utilizing transcriptome coexpression analysis comparing the correlation of the expression of known flavonoid biosynthetic genes with candidate genes a potential glycosyltransferase gene was identified in Arabidopsis thaliana. The gene (UGT89C1/At1g06000) encoded a flavonol 7-O-rhamnosyltransferase which exclusively rhamnosylated the 7-position of flavonol mono- and diglucosides and could only utilize UDP-β-L-rhamnose as sugar donor. The molecular function of the flavonol 7-O-rhamnosyltransferase was confirmed through T-DNA mutants with an transcriptional blocked UGT89C1. The metabolic profile of the knock-out mutant lacked all typical rhamnosylated compounds usually dominating the Arabidopsis wildtyp. The full length cDNA encoding the flavonol 7-O-rhamnosyltransferase was recombinant expressed in Escherichia coli and characterized in terms of catalytic properties. The flavonol 7-O-rhamnosyltransferase was able to catalyze the formation of kaempferol-3-rhamnoside-7-rhamnoside from kaempferol-3-rhamnoside, kaempferol-3-glucoside-7-rhamnoside from kaempferol-3-glucoside, kaempferol-3-O-gentiobioside-7-O-rhamnoside from kaempferol-3-gentiobioside and kaempferol 3-O-rhamnosyl(1->2)glucoside-7-O-rhamnoside from kaempferol 3-O-β-D-glucosyl-(1->2)-glucoside. When quercetin mono- and diglucosides were used as substrates the flavonol 7-O-rhamnosyltransferase converted with lower efficiency quercetin 3-O-rhamnoside to quercetin-3-rhamnoside-7-rhamnoside and with high efficiency quercetin-3-glucoside to quercetin-3-O-glucoside-7-O-rhamnoside, quercetin 3-O-sophoroside to quercetin 3-O-rhamnosyl(1->2)glucoside-7-O-rhamnoside and quercetin-3-gentiobioside to quercetin 3-O-gentiobioside-7-O-rhamnoside. The flavonol 7-O-rhamnosyltransferase was highly expressed in floral buds but showed only a low expression in roots, stems and siliques. Whereas the kaempferol glycosides dominated in leaves, quercetin glycosides were more abundant in floral buds and flowers.
5. quercetin-3-O-β-D-glucoside + UDP-α-D-glucose => quercetin 3-O-β-D-glucosyl-(1->2)-β-D-glucoside + UDP (EC 2.4.1.239)
   enzyme: quercetin 3-O-glucoside 2"-glucosyltransferase [Pisum sativum], gene not recorded; inhibited by UDP (allosteric); evidence: PMID 160697, 6462109. Note: Glucosyltransferases involved in the production of flavonol triglucoside have been identified in crude enzyme extracts from Pisum sativum seedlings. It could be shown that three different glucosyltransferases are involved in the sequential glucosylation of flavonol aglycones such as kaempferol, quercetin and myrecitin. The partially purified flavonol 3-O-glucoside glucosyltransferase accepted only flavonol 3-O-monoglucosides forming the corresponding flavonol 3-O-diglucoside but was unable to glucosylate flavonol aglycones or diglucosides. The enzyme specifically attached glucose to the 2'-position of the kaempferol 3-O-glucose moiety. Although the enzyme could use TDP-glucose, UDP-glucose was the preferred donor with a threefold higher rate of glucose incorporation.
   follows step 2
6. quercetin 3-O-β-D-glucosyl-(1->2)-β-D-glucoside + UDP-β-L-rhamnose => quercetin 3-O-glucosyl-(1->2)-glucoside-7-O-rhamnoside + UDP + H+ (EC 2.4.1)
   enzyme: quercetin 3-sophoroside 7-O-rhamnosyltransferase [Arabidopsis thaliana], encoded by UGT89C1 (AT1G06000); evidence: PMID 17314094. Note: Utilizing transcriptome coexpression analysis comparing the correlation of the expression of known flavonoid biosynthetic genes with candidate genes a potential glycosyltransferase gene was identified in Arabidopsis thaliana. The gene (UGT89C1/At1g06000) encoded a flavonol 7-O-rhamnosyltransferase which exclusively rhamnosylated the 7-position of flavonol mono- and diglucosides and could only utilize UDP-β-L-rhamnose as sugar donor. The molecular function of the flavonol 7-O-rhamnosyltransferase was confirmed through T-DNA mutants with an transcriptional blocked UGT89C1. The metabolic profile of the knock-out mutant lacked all typical rhamnosylated compounds usually dominating the Arabidopsis wildtyp. The full length cDNA encoding the flavonol 7-O-rhamnosyltransferase was recombinant expressed in Escherichia coli and characterized in terms of catalytic properties. The flavonol 7-O-rhamnosyltransferase was able to catalyze the formation of kaempferol-3-rhamnoside-7-rhamnoside from kaempferol-3-rhamnoside, kaempferol-3-glucoside-7-rhamnoside from kaempferol-3-glucoside, kaempferol-3-O-gentiobioside-7-O-rhamnoside from kaempferol-3-gentiobioside and kaempferol 3-O-rhamnosyl(1->2)glucoside-7-O-rhamnoside from kaempferol 3-O-β-D-glucosyl-(1->2)-glucoside. When quercetin mono- and diglucosides were used as substrates the flavonol 7-O-rhamnosyltransferase converted with lower efficiency quercetin 3-O-rhamnoside to quercetin-3-rhamnoside-7-rhamnoside and with high efficiency quercetin-3-glucoside to quercetin-3-O-glucoside-7-O-rhamnoside, quercetin 3-O-sophoroside to quercetin 3-O-rhamnosyl(1->2)glucoside-7-O-rhamnoside and quercetin-3-gentiobioside to quercetin 3-O-gentiobioside-7-O-rhamnoside. The flavonol 7-O-rhamnosyltransferase was highly expressed in floral buds but showed only a low expression in roots, stems and siliques. Whereas the kaempferol glycosides dominated in leaves, quercetin glycosides were more abundant in floral buds and flowers.
7. quercetin-3-O-β-D-glucoside + UDP-β-L-rhamnose => quercetin-3-O-glucoside-7-O-rhamnoside + UDP (EC 2.4.1)
   enzyme: quercetin 3-glucoside 7-O-rhamnosyltransferase [Arabidopsis thaliana], encoded by UGT89C1 (AT1G06000); evidence: PMID 17314094. Note: Utilizing transcriptome coexpression analysis comparing the correlation of the expression of known flavonoid biosynthetic genes with candidate genes a potential glycosyltransferase gene was identified in Arabidopsis thaliana. The gene (UGT89C1/At1g06000) encoded a flavonol 7-O-rhamnosyltransferase which exclusively rhamnosylated the 7-position of flavonol mono- and diglucosides and could only utilize UDP-β-L-rhamnose as sugar donor. The molecular function of the flavonol 7-O-rhamnosyltransferase was confirmed through T-DNA mutants with an transcriptional blocked UGT89C1. The metabolic profile of the knock-out mutant lacked all typical rhamnosylated compounds usually dominating the Arabidopsis wildtyp. The full length cDNA encoding the flavonol 7-O-rhamnosyltransferase was recombinant expressed in Escherichia coli and characterized in terms of catalytic properties. The flavonol 7-O-rhamnosyltransferase was able to catalyze the formation of kaempferol-3-rhamnoside-7-rhamnoside from kaempferol-3-rhamnoside, kaempferol-3-glucoside-7-rhamnoside from kaempferol-3-glucoside, kaempferol-3-O-gentiobioside-7-O-rhamnoside from kaempferol-3-gentiobioside and kaempferol 3-O-rhamnosyl(1->2)glucoside-7-O-rhamnoside from kaempferol 3-O-β-D-glucosyl-(1->2)-glucoside. When quercetin mono- and diglucosides were used as substrates the flavonol 7-O-rhamnosyltransferase converted with lower efficiency quercetin 3-O-rhamnoside to quercetin-3-rhamnoside-7-rhamnoside and with high efficiency quercetin-3-glucoside to quercetin-3-O-glucoside-7-O-rhamnoside, quercetin 3-O-sophoroside to quercetin 3-O-rhamnosyl(1->2)glucoside-7-O-rhamnoside and quercetin-3-gentiobioside to quercetin 3-O-gentiobioside-7-O-rhamnoside. The flavonol 7-O-rhamnosyltransferase was highly expressed in floral buds but showed only a low expression in roots, stems and siliques. Whereas the kaempferol glycosides dominated in leaves, quercetin glycosides were more abundant in floral buds and flowers.
   follows step 2
8. quercetin + UDP-β-L-rhamnose => H+ + quercetin 3-O-rhamnoside + UDP (EC 2.4.1)
   enzyme: flavonol-3-O-rhamnosyltransferase [Arabidopsis thaliana], encoded by UGT78D1 (AT1G30530); evidence: PMID 12900416. Note: Using a functional genomics approach to identify candidate genes in mutant lines of Arabidopsis lacking the commonly found flavonol-3-O-rhamnoside-7-O-rhamnosides, the cDNA encoding UDP-rhamnose:flavonol-3-O-rhamnosyltransferase (UGT78D1) was isolated from Arabidopsis thaliana. Its molecular function of attaching a rhamnosyl residue to the 3-O-position of the flavonols kaempferol and quercetin was confirmed by expressing and characterizing the recombinant protein in E. coli. The glycosylation pattern obtained from UGT78D1 mutants and the preference of the 7-O-glucosyltransferase (UGT73C6) for glycosides rather than flavonol aglycons indicates that the 3-O-rhamnosylation is the first step in forming the predominant flavonol diglycosides (flavonol 3-O-rhamnoside-7-O-rhamnoside, flavonol 3-O-rhamnoside-7-O-glucoside) present in Arabidopsis.
   follows step 1
9. quercetin 3-O-rhamnoside + UDP-β-L-rhamnose => quercetin-3,7-O-dirhamnoside + UDP + H+ (EC 2.4.1)
   enzyme: quercetin 3-rhamnoside 7-O-rhamnosyltransferase [Arabidopsis thaliana], encoded by UGT89C1 (AT1G06000); evidence: PMID 17314094. Note: Utilizing transcriptome coexpression analysis comparing the correlation of the expression of known flavonoid biosynthetic genes with candidate genes a potential glycosyltransferase gene was identified in Arabidopsis thaliana. The gene (UGT89C1/At1g06000) encoded a flavonol 7-O-rhamnosyltransferase which exclusively rhamnosylated the 7-position of flavonol mono- and diglucosides and could only utilize UDP-β-L-rhamnose as sugar donor. The molecular function of the flavonol 7-O-rhamnosyltransferase was confirmed through T-DNA mutants with an transcriptional blocked UGT89C1. The metabolic profile of the knock-out mutant lacked all typical rhamnosylated compounds usually dominating the Arabidopsis wildtyp. The full length cDNA encoding the flavonol 7-O-rhamnosyltransferase was recombinant expressed in Escherichia coli and characterized in terms of catalytic properties. The flavonol 7-O-rhamnosyltransferase was able to catalyze the formation of kaempferol-3-rhamnoside-7-rhamnoside from kaempferol-3-rhamnoside, kaempferol-3-glucoside-7-rhamnoside from kaempferol-3-glucoside, kaempferol-3-O-gentiobioside-7-O-rhamnoside from kaempferol-3-gentiobioside and kaempferol 3-O-rhamnosyl(1->2)glucoside-7-O-rhamnoside from kaempferol 3-O-β-D-glucosyl-(1->2)-glucoside. When quercetin mono- and diglucosides were used as substrates the flavonol 7-O-rhamnosyltransferase converted with lower efficiency quercetin 3-O-rhamnoside to quercetin-3-rhamnoside-7-rhamnoside and with high efficiency quercetin-3-glucoside to quercetin-3-O-glucoside-7-O-rhamnoside, quercetin 3-O-sophoroside to quercetin 3-O-rhamnosyl(1->2)glucoside-7-O-rhamnoside and quercetin-3-gentiobioside to quercetin 3-O-gentiobioside-7-O-rhamnoside. The flavonol 7-O-rhamnosyltransferase was highly expressed in floral buds but showed only a low expression in roots, stems and siliques. Whereas the kaempferol glycosides dominated in leaves, quercetin glycosides were more abundant in floral buds and flowers.
10. UDP-α-D-glucose + quercetin-3-O-β-D-glucoside => quercetin 3,7-O-diglucoside + UDP (EC 2.4.1)
   enzyme: quercetin-3-glucoside 7-O-glucosyltransferase [Allium cepa], encoded by UGT73G1; evidence: PMID 14568073. Note: A flavonol glucosyltransferase was isolated from the epidermis of yellow onions (Allium cepa) recombinantly expressed in Escherichia coli and biochemically characterized with regard to molecular function and catalytic properties. The quercetin-O-glucosyltransferase (UGT73G1) catalyzed the transglucosylation of a wider spectrum of flavonoids but expressing high regiospecificity towards the positions C-3 (C-ring), C-7 (A-ring) and C-4' (B-ring) forming mono- and diglucosides in the process. Within the scope of compounds tested and using quercetin as substrate the monoglucosides quercetin 4'-O-glucoside, quercetin-3-glucoside and quercetin 7-O-glucoside were formed together with the diglucosides quercetin 3,4'-O-diglucoside and quercetin 3,7-O-diglucoside. Quercetin-3-O-glucoside and quercetin 3,4'-O-diglucoside were the main products indicating the involvement of UGT73G1 in the biosynthesis of the predominant flavonol glucosides which occur in onion. The molecular weight of the protein determined by SDS-PAGE was between 52 and 54 kDa but was not further specified. When the recombinant UGT73G1 was incubated with quercetin-3-glucoside the main product was quercetin 3,4'-O-diglucoside and the minor product quercetin 3,7-O-diglucoside indicating that quercetin-3-glucoside is the major intermediate for the biosynthesis of both diglucosides.
   enzyme: quercetin-3-glucoside 7-O-glucosyltransferase [Allium cepa], encoded by UGT73J1; evidence: PMID 14568073. Note: A flavonol glucosyltransferase (UGT73J1) was isolated from the epidermis of yellow onions (Allium cepa) recombinantly expressed in Escherichia coli and biochemically characterized with regard to molecular function and catalytic properties. Within the range of the tested compounds the quercetin-O-glucosyltransferase catalyzed the transglucosylation of only one isoflavone substrate (FRAME:CPD-3141) forming genistin (minor product) and one flavonol substrate, i.e. quercetin-3-glucoside forming the diglucoside quercetin 3,7-O-diglucoside (major product) in the process. This underlines the high regiospecificity towards the C-7 (A-ring) position of the flavone/isoflavone molecules of the quercetin-7-O-glucosyltransferase. The main flavonol glucosides in onion are quercetin glucosides glucosylated in position 3 and 4' but other minor components glucosylated at C-7 (A-ring) also exist indicating the involvement of UGT73J1 in the formation of onion flavonol glucosides.
   enzyme: flavonol 7-O-glucosyltransferase [Arabidopsis thaliana], encoded by UGT73B2 (AT4G34135); evidence: PMID 14697269. Note: The cDNA encoding a flavonol 3-O-glucosyltransferase (AtGT-1) was isolated from Arabidopsis thaliana. Its molecular function of attaching glucose to the 3-O-position of the C-ring was confirmed as recombinant protein expressed in E. coli. However, although the enzyme preferred to glucosylate the 3-O-position of flavonols such as kaempferol, quercetin and isorhamnetin, flavonoids missing the 3-hydroxyl group such as the flavanones eriodictyol and naringenin or the flavones luteolin and apigenin were glucosylated with high efficiency at the 7-O-position of the A-ring. In contrary to the reported substrate specificity of this enzyme another author reported the characterization of an enzyme encoded by the same locus (At4g34135) that has been specific for the 7-O-position (A-ring) of flavonols, flavanones and flavones but also had a lower affinity to glucosylate the 3-O-position (C-ring) of kaempferol and quercetin, eventually also forming the flavonol 3,5-diglucosides. The reversed position preference of the two reported enzymes originating from the same locus remains to be validated but may reflect the low substrate specificity of that glucosyltransferase (UGT73B2). Additional information: The Arabidopsis locus At4g34135 consists of two splice variants (At4g34135.1 and At4g34135.2)
   follows step 2
11. UDP-α-D-glucose + quercetin 3-O-rhamnoside => quercetin 3-O-rhamnoside-7-O-glucoside + UDP (EC 2.4.1)
   enzyme: flavonol-3-O-glycoside-7-O-glucosyltransferase [Arabidopsis thaliana], encoded by UGT73C6 (AT2G36790); evidence: PMID 12900416. Note: Using a functional genomics approach to identify candidate genes in mutant lines of Arabidopsis lacking the commonly found flavonol-3-O-rhamnoside-7-O-rhamnosides, the cDNA encoding UDP-glucose:flavonol-3-O-glycoside-7-O-glucosyltransferase (UGT73C6) was isolated from Arabidopsis thaliana. Its molecular function of attaching a glucosyl residue to the 7-O-position of the flavonols kaempferol, quercetin and their 3-O-glycoside derivatives was confirmed by expressing and characterizing the recombinant protein in E. coli. UGT73C6 expressed a 10 time higher specific activity towards kaempferol/quercetin 3-O-rhamnoside in comparison to the corresponding aglycones. The glycosylation pattern obtained from UGT78D1 mutants and the preference of the 7-O-glucosyltransferase (UGT73C6) for glycosides indicates that the 7-O-glucosylation is the second step in forming the predominant flavonol diglycosides (flavonol 3-O-rhamnoside-7-O-rhamnoside, flavonol 3-O-rhamnoside-7-O-glucoside) present in Arabidopsis.
   follows step 8
12. UDP-α-D-glucose + quercetin-3-O-β-D-glucoside => quercetin 3,5-O-diglucoside + UDP (EC 2.4.1)
   no enzyme is linked to this step in the database
   follows step 2

Genes (85): UGT74F1, UGT73B4, UGT73G1, Glyma.12G058302, Glyma.06G206700, Lj1g0019313, Glyma.11G134300, UGT89B1, Lj1g0015449, Glyma.08G125600, UGT76E2, UGT71C1, Glyma.03G187600, Glyma.U031524, Lj1g0010913, Glyma.14G046500, Glyma.10G062600, Glyma.19G187000, UGT76E1, Glyma.19G187700, Glyma.19G187100, UGT71C4, Glyma.01G067100, Glyma.10G062300, UGT73C5, Glyma.03G187200, Lj5g0020897, UGT88A1, Lj1g0026479, UGT76E12, UGT76E11, AT2G26480, UGT73B2, UGT73C6, Lj2g0010208, Glyma.19G187500, Lj4g0022296, Glyma.10G262700, Glyma.17G166500, Glyma.19G187400, Glyma.03G187400, Glyma.09G128400, UGT73B1, Lj5g0002064, Glyma.18G274400, UGT71C2, Glyma.16G176000, Lj1g0005780, UGT84B1, Glyma.11G000500, LjContig00222g0010297, Glyma.02G104600, Glyma.02G105300, UGT71D1, Lj3g0021326, LjContig00155g0000309, LjContig00155g0013494, UGT73B3, Lj4g0025345, Lj1g0007161, UF3GT2, F3OGT, Glyma.02G104800, LjContig00155g0015810, Lj4g0004361, FGT, Lj6g0021042, LjContig00155g0015949, Lj4g0013360, UGT71C3, LjContig00155g0014724, UGT78D2, LjContig00155g0003088, UGT71B5, UGT72B3, UGT78D3, UGT71B8, Glyma.02G104700, UGT73B5, UGT71C5, UGT78D1, UGT71B1, UGT3, UGT89C1, UGT73J1

Pathway name: quercetin glycoside biosynthesis (Arabidopsis) (part 2 of 2)
